Nucleotide Salvage Pathway in Shigella dysenteriae Sd197
Subsystem of iSDY_1059, a genome-scale metabolic model of Shigella dysenteriae Sd197. It holds 131 reactions and 67 genes.

1. 2',3'-cyclic-nucleotide phosphodiesterase (UMP) (periplasm), EC 3.1.4.16
   2',3'-Cyclic UMP + H2O -> 3 UMP + H+  (periplasm)
   Genes: cpdB

2. 3'-nucleotidase (UMP) (periplasm), EC 3.1.3.6
   3 UMP + H2O -> Phosphate + Uridine  (periplasm)
   Genes: cpdB

3. 2',3'-cyclic-nucleotide phosphodiesterase (CMP) (periplasm), EC 3.1.4.16
   2',3'-Cyclic CMP + H2O -> 3 CMP + H+  (periplasm)
   Genes: cpdB

4. 3'-nucleotidase (CMP) (periplasm), EC 3.1.3.6
   3 CMP + H2O -> Cytidine + Phosphate  (periplasm)
   Genes: cpdB

5. 2',3'-cyclic-nucleotide phosphodiesterase (AMP) (periplasm), EC 3.1.4.16
   2',3'-Cyclic AMP + H2O -> 3 AMP + H+  (periplasm)
   Genes: cpdB

6. 3'-nucleotidase (AMP) (periplasm), EC 3.1.3.6
   3 AMP + H2O -> Adenosine + Phosphate  (periplasm)
   Genes: cpdB

7. 2',3'-cyclic-nucleotide phosphodiesterase (GMP) (periplasm), EC 3.1.4.16
   2',3'-Cyclic GMP + H2O -> Guanosine 3 phosphate + H+  (periplasm)
   Genes: cpdB

8. 3'-nucleotidase (GMP) (periplasm), EC 3.1.3.6
   Guanosine 3 phosphate + H2O -> Guanosine + Phosphate  (periplasm)
   Genes: cpdB

9. Adenylate kinase, EC 2.7.4.3
   AMP + ATP <-> 2 ADP  (cytosol)
   Genes: adk

10. Adentylate kinase (GTP), EC 2.7.4.10, 2.7.4.4
   AMP + GTP <-> ADP + GDP  (cytosol)
   Genes: adk

11. Adenylate cyclase, EC 4.6.1.1
   ATP -> CAMP + Diphosphate  (cytosol)
   Genes: cyaA

12. ADPribose diphosphatase, EC 3.6.1.13
   ADPribose + H2O -> AMP + 2 H+ + Alpha-D-Ribose 5-phosphate  (cytosol)
   Genes: yrfE or yqiE

13. AMP nucleosidase, EC 3.2.2.4
   AMP + H2O -> Adenine + Alpha-D-Ribose 5-phosphate  (cytosol)
   Genes: amn

14. Adenine deaminase, EC 3.5.4.2
   Adenine + H2O + H+ -> Hypoxanthine + Ammonium  (cytosol)
   Genes: yicP

15. Hypoxanthine phosphoribosyltransferase (Hypoxanthine), EC 2.4.2.8
   Hypoxanthine + 5-Phospho-alpha-D-ribose 1-diphosphate -> IMP + Diphosphate  (cytosol)
   Genes: gpt or hpt

16. 5'-nucleotidase (IMP), EC 3.1.3.5, 3.1.3.99
   H2O + IMP -> Inosine + Phosphate  (cytosol)
   Genes: surE

17. Inosine hydrolase, EC 3.2.2.8, 3.2.2.2, 3.2.2.1
   H2O + Inosine -> Hypoxanthine + D-Ribose  (cytosol)
   Genes: yaaF

18. Purine-nucleoside phosphorylase (Inosine), EC 2.4.2.15, 2.4.2.1
   Inosine + Phosphate <-> Hypoxanthine + Alpha-D-Ribose 1-phosphate  (cytosol)
   Genes: deoD

19. Purine-nucleoside phosphorylase (Deoxyinosine), EC 2.4.2.1, 2.4.2.4
   Deoxyinosine + Phosphate <-> 2-Deoxy-D-ribose 1-phosphate + Hypoxanthine  (cytosol)
   Genes: deoD

20. Deoxyuridine phosphorylase, EC 2.4.2.3, 2.4.2.1, 2.4.2.4, 2.4.2.2
   Deoxyuridine + Phosphate <-> 2-Deoxy-D-ribose 1-phosphate + Uracil  (cytosol)
   Genes: deoA or deoD

21. Purine-nucleoside phosphorylase (Deoxyadenosine), EC 2.4.2.1
   Deoxyadenosine + Phosphate <-> 2-Deoxy-D-ribose 1-phosphate + Adenine  (cytosol)
   Genes: deoD

22. Purine-nucleoside phosphorylase (Deoxyguanosine), EC 2.4.2.1, 2.4.2.4
   Deoxyguanosine + Phosphate <-> 2-Deoxy-D-ribose 1-phosphate + Guanine  (cytosol)
   Genes: deoD

23. Thymidine phosphorylase, EC 2.4.2.4, 2.4.2.2
   Phosphate + Thymidine <-> 2-Deoxy-D-ribose 1-phosphate + Thymine  (cytosol)
   Genes: deoA

24. Guanine phosphoribosyltransferase, EC 2.4.2.8, 2.4.2.7, 2.4.2.22
   Guanine + 5-Phospho-alpha-D-ribose 1-diphosphate -> GMP + Diphosphate  (cytosol)
   Genes: gpt or hpt

25. Guanylate kinase (GMP:ATP), EC 2.7.4.8
   ATP + GMP <-> ADP + GDP  (cytosol)
   Genes: gmk

26. 5'-nucleotidase (GMP), EC 3.1.3.5
   GMP + H2O -> Guanosine + Phosphate  (cytosol)
   Genes: surE

27. Guanosine kinase, EC 2.7.1.73
   ATP + Guanosine -> ADP + GMP + H+  (cytosol)
   Genes: gsk

28. Purine-nucleoside phosphorylase (Guanosine), EC 2.4.2.15, 2.4.2.1
   Guanosine + Phosphate <-> Guanine + Alpha-D-Ribose 1-phosphate  (cytosol)
   Genes: deoD

29. Purine-nucleoside phosphorylase (Adenosine), EC 2.4.2.1
   Adenosine + Phosphate <-> Adenine + Alpha-D-Ribose 1-phosphate  (cytosol)
   Genes: deoD

30. Adenine phosphoribosyltransferase, EC 2.4.2.8, 2.4.2.7
   Adenine + 5-Phospho-alpha-D-ribose 1-diphosphate -> AMP + Diphosphate  (cytosol)
   Genes: apt

31. Pyrimidine-nucleoside phosphorylase (uracil), EC 2.4.2.3, 2.4.2.2
   Phosphate + Uridine <-> Alpha-D-Ribose 1-phosphate + Uracil  (cytosol)
   Genes: udp

32. Purine-nucleoside phosphorylase (Xanthosine), EC 2.4.2.1, 2.4.2.-
   Phosphate + Xanthosine <-> Alpha-D-Ribose 1-phosphate + Xanthine  (cytosol)
   Genes: xapA

33. Xanthine phosphoribosyltransferase, EC 2.4.2.8, 2.4.2.22
   5-Phospho-alpha-D-ribose 1-diphosphate + Xanthine -> Diphosphate + Xanthosine 5'-phosphate  (cytosol)
   Genes: gpt

34. 5'-nucleotidase (XMP), EC 3.1.3.5
   H2O + Xanthosine 5'-phosphate -> Phosphate + Xanthosine  (cytosol)
   Genes: surE

35. Xanthosine hydrolase, EC 3.2.2.1
   H2O + Xanthosine -> D-Ribose + Xanthine  (cytosol)
   Genes: yaaF

36. Dihydrouracil dehydrogenase (NAD), EC 1.3.1.1
   5,6-dihydrouracil + NAD+ <-> H+ + NADH + Uracil  (cytosol)
   Genes: preA and SDY_2140

37. Pyrimidine oxygenase
   H+ + NADH + O2 + Uracil -> NAD+ + Ureidoacrylate peracid  (cytosol)
   Genes: SDY_0987 and SDY_0982

38. Peroxyureidoacrylate hydrolase, EC 3.5.1.110
   H2O + Ureidoacrylate peracid -> Carbamate + H+ + Peroxyaminoacrylate  (cytosol)
   Genes: rutB

39. Carbamate deaminase, EC 4.2.1.104, 3.5.1.110
   Carbamate + 2 H+ -> CO2 + Ammonium  (cytosol)
   Genes: none (spontaneous)

40. Peroxyaminoacrylate reductase
   NADH + Peroxyaminoacrylate -> 3-Aminoacrylate + H2O + NAD+  (cytosol)
   Genes: SDY_0985

41. 3-aminoacrylate hydrolase, EC 3.5.1.-
   3-Aminoacrylate + H2O + H+ -> Malonate semialdehyde + Ammonium  (cytosol)
   Genes: SDY_0984

42. Malonic semialdehyde reductase, EC 1.1.1.298, 1.1.1.-
   H+ + Malonate semialdehyde + NADPH -> 3-Hydroxypropanoate + NADP+  (cytosol)
   Genes: SDY_0983 or ydfG

43. Uracil phosphoribosyltransferase, EC 2.4.2.9
   5-Phospho-alpha-D-ribose 1-diphosphate + Uracil -> Diphosphate + UMP  (cytosol)
   Genes: upp

44. 5'-nucleotidase (UMP), EC 3.1.3.5
   H2O + UMP -> Phosphate + Uridine  (cytosol)
   Genes: surE or yjjG

45. Uridine kinase (GTP:Uridine), EC 2.7.1.48
   GTP + Uridine -> GDP + H+ + UMP  (cytosol)
   Genes: udk

46. UMP kinase, EC 2.7.4.4, 2.7.4.22, 2.7.4.14
   ATP + UMP <-> ADP + UDP  (cytosol)
   Genes: cmk or pyrH

47. Insosine kinase, EC 2.7.1.73
   ATP + Inosine -> ADP + H+ + IMP  (cytosol)
   Genes: gsk

48. Ap4A hydrolase, EC 3.6.1.41
   P1,P4-Bis(5'-adenosyl) tetraphosphate + H2O -> 2 ADP + 2 H+  (cytosol)
   Genes: apaH

49. Ap5A hydrolase, EC 3.6.1.61
   P1,P5-Bis(5'-adenosyl) pentaphosphate + H2O -> ADP + ATP + 2 H+  (cytosol)
   Genes: apaH

50. CMP nucleosidase, EC 3.2.2.10
   CMP + H2O -> Cytosine + Alpha-D-Ribose 5-phosphate  (cytosol)

51. Cytidylate kinase (CMP), EC 2.7.4.25, 2.7.4.14
   ATP + CMP <-> ADP + CDP  (cytosol)
   Genes: cmk

52. Nucleoside-diphosphate kinase (ATP:CDP), EC 2.7.4.6
   ATP + CDP <-> ADP + CTP  (cytosol)
   Genes: ndk or adk

53. Nucleoside-triphosphatase (CTP), EC 3.6.1.5, 3.6.1.15
   CTP + H2O -> CDP + H+ + Phosphate  (cytosol)
   Genes: yjeQ

54. Ribonucleoside-diphosphate reductase (CDP), EC 1.17.4.1
   CDP + Reduced thioredoxin -> DCDP + H2O + Oxidized thioredoxin  (cytosol)
   Genes: ((nrdA and nrdB) and trxA) or ((nrdA and nrdB) and trxC)

55. Cytidylate kinase (dCMP), EC 2.7.4.13, 2.7.4.14, 2.7.4.25
   ATP + DCMP <-> ADP + DCDP  (cytosol)
   Genes: cmk

56. Nucleoside-diphosphate kinase (ATP:dCDP), EC 2.7.4.6
   ATP + DCDP <-> ADP + DCTP  (cytosol)
   Genes: adk or ndk

57. DCTP deaminase, EC 3.5.4.13
   DCTP + H2O + H+ -> DUTP + Ammonium  (cytosol)
   Genes: dcd

58. DUTP diphosphatase, EC 3.6.1.-, 3.6.1.23, 3.6.1.9
   DUTP + H2O -> DUMP + H+ + Diphosphate  (cytosol)
   Genes: dut

59. 5'-nucleotidase (dUMP), EC 3.1.3.5, 3.1.3.89
   DUMP + H2O -> Deoxyuridine + Phosphate  (cytosol)
   Genes: SDY_2487 or surE or yjjG

60. Deoxyuridine kinase (ATP:Deoxyuridine), EC 2.7.1.145, 2.7.1.21
   ATP + Deoxyuridine -> ADP + DUMP + H+  (cytosol)
   Genes: tdk

61. Thymidylate synthase, EC 2.1.1.45
   DUMP + 5,10-Methylenetetrahydrofolate -> 7,8-Dihydrofolate + DTMP  (cytosol)
   Genes: thyA

62. DTMP kinase, EC 2.7.4.13, 2.7.4.12, 2.7.4.9
   ATP + DTMP <-> ADP + DTDP  (cytosol)
   Genes: tmk

63. Nucleoside-diphosphate kinase (ATP:dTDP), EC 2.7.4.6
   ATP + DTDP <-> ADP + DTTP  (cytosol)
   Genes: adk or ndk

64. Nucleoside triphosphate pyrophosphorylase (dttp), EC 3.6.1.19, 3.6.1.9
   DTTP + H2O -> DTMP + H+ + Diphosphate  (cytosol)
   Genes: mazG

65. 5'-nucleotidase (dTMP), EC 3.1.3.35, 3.1.3.89, 3.1.3.5
   DTMP + H2O -> Phosphate + Thymidine  (cytosol)
   Genes: SDY_2487 or surE or yjjG

66. Thymidine kinase (ATP:thymidine), EC 2.7.1.145, 2.7.1.21
   ATP + Thymidine -> ADP + DTMP + H+  (cytosol)
   Genes: tdk

67. Uridylate kinase (dUMP), EC 2.7.4.13, 2.7.4.4, 2.7.4.9
   ATP + DUMP <-> ADP + DUDP  (cytosol)
   Genes: pyrH

68. Nucleoside-diphosphate kinase (ATP:dUDP), EC 2.7.4.6
   ATP + DUDP <-> ADP + DUTP  (cytosol)
   Genes: ndk or adk

69. Nucleoside triphosphate pyrophosphorylase (dctp), EC 3.6.1.9, 3.6.1.12, 3.6.1.65
   DCTP + H2O -> DCMP + H+ + Diphosphate  (cytosol)
   Genes: mazG or SDY_1516

70. 5'-nucleotidase (dCMP), EC 3.1.3.5, 3.1.3.89
   DCMP + H2O -> Deoxycytidine + Phosphate  (cytosol)
   Genes: surE or SDY_2487

71. Deoxycytidine deaminase, EC 3.5.4.5
   Deoxycytidine + H2O + H+ -> Deoxyuridine + Ammonium  (cytosol)
   Genes: cdd

72. Ribonucleoside-diphosphate reductase (CDP) (glutaredoxin)
   CDP + Glutaredoxin (reduced) -> DCDP + Glutaredoxin (oxidized) + H2O  (cytosol)
   Genes: (grxA and (nrdE and nrdF)) or (grxC and (nrdE and nrdF)) or (ydhD and (nrdE and nrdF)) or (grxB and (nrdE and nrdF))

73. Nucleoside triphosphate pyrophosphorylase (ctp), EC 3.6.1.8, 3.6.1.9, 3.6.1.65
   CTP + H2O -> CMP + H+ + Diphosphate  (cytosol)
   Genes: SDY_1516 or mazG

74. Ribonucleoside-triphosphate reductase (CTP) (flavodoxin)
   CTP + 2 Flavodoxin reduced + 2 H+ -> DCTP + 2 Flavodoxin semi oxidized + H2O  (cytosol)
   Genes: (fldA and fpr and nrdD and nrdG) or (fldB and fpr and nrdD and nrdG) or (fldA and nrdD) or (fldB and nrdD)

75. ATP amine hydrolysis (spontaneous), EC 3.5.4.17, 3.5.4.18
   ATP + H2O + H+ -> ITP + Ammonium  (cytosol)
   Genes: none (spontaneous)

76. Adentylate kinase (ITP)
   AMP + ITP <-> ADP + IDP  (cytosol)
   Genes: adk

77. Nucleoside-triphosphatase (ITP), EC 3.6.1.5
   H2O + ITP -> H+ + IDP + Phosphate  (cytosol)
   Genes: yjeQ or yjjX

78. Nucleoside triphosphate pyrophosphorylase (itp), EC 3.6.1.8, 3.6.1.-, 3.6.1.9
   H2O + ITP -> H+ + IMP + Diphosphate  (cytosol)
   Genes: yggV

79. Gp4G hydrolase
   P1,P4-Bis(5'-guanosyl) tetraphosphate + H2O -> 2 GDP + 2 H+  (cytosol)
   Genes: apaH

80. GTP amine hydrolysis (spontaneous)
   GTP + H2O + H+ -> Ammonium + XTP  (cytosol)
   Genes: none (spontaneous)

81. Nucleoside-triphosphatase (XTP), EC 3.6.1
   H2O + XTP -> H+ + Phosphate + XDP  (cytosol)
   Genes: yjjX

82. Nucleoside triphosphate pyrophosphorylase (xtp), EC 3.6.1.66, 3.6.1.-
   H2O + XTP -> H+ + Diphosphate + Xanthosine 5'-phosphate  (cytosol)
   Genes: yggV

83. Guanylate cyclase, EC 4.6.1.2, 4.6.1.1
   GTP -> 3',5'-Cyclic GMP + Diphosphate  (cytosol)

84. Nucleoside-diphosphate kinase (ATP:GDP), EC 2.7.4.6
   ATP + GDP <-> ADP + GTP  (cytosol)
   Genes: adk or ndk

85. Nucleoside-diphosphate kinase (ATP:UDP), EC 2.7.4.6
   ATP + UDP <-> ADP + UTP  (cytosol)
   Genes: adk or ndk

86. Nucleoside triphosphate pyrophosphorylase (utp), EC 3.6.1.8, 3.6.1.9
   H2O + UTP -> H+ + Diphosphate + UMP  (cytosol)
   Genes: mazG

87. Ribonucleoside-triphosphate reductase (UTP) (flavodoxin)
   2 Flavodoxin reduced + 2 H+ + UTP -> DUTP + 2 Flavodoxin semi oxidized + H2O  (cytosol)
   Genes: (fldA and fpr and nrdD and nrdG) or (fldB and fpr and nrdD and nrdG) or (fldA and nrdD) or (fldB and nrdD)

88. Nicotinate-nucleotide adenylyltransferase, EC 2.7.7.18, 2.7.7.1
   ATP + H+ + Nicotinate D-ribonucleotide <-> Deamino-NAD+ + Diphosphate  (cytosol)
   Genes: ybeN

89. 5'-nucleotidase (XMP), EC 3.1.3.5
   H2O + Xanthosine 5'-phosphate -> Phosphate + Xanthosine  (periplasm)
   Genes: ushA

90. 5'-nucleotidase (IMP), EC 3.1.3.5, 3.1.3.99
   H2O + IMP -> Inosine + Phosphate  (periplasm)
   Genes: ushA

91. 5'-nucleotidase (dIMP) (periplasm)
   DIMP C10H12N4O7P + H2O -> Deoxyinosine + Phosphate  (periplasm)
   Genes: ushA

92. 5'-nucleotidase (dUMP), EC 3.1.3.5, 3.1.3.89
   DUMP + H2O -> Deoxyuridine + Phosphate  (periplasm)
   Genes: ushA

93. 5'-nucleotidase (UMP), EC 3.1.3.5
   H2O + UMP -> Phosphate + Uridine  (periplasm)
   Genes: ushA

94. 5'-nucleotidase (dCMP), EC 3.1.3.5, 3.1.3.89
   DCMP + H2O -> Deoxycytidine + Phosphate  (periplasm)
   Genes: ushA

95. 5'-nucleotidase (CMP), EC 3.1.3.5, 3.1.3.91
   CMP + H2O -> Cytidine + Phosphate  (cytosol)
   Genes: surE

96. Cytidine deaminase, EC 3.5.4.5
   Cytidine + H2O + H+ -> Ammonium + Uridine  (cytosol)
   Genes: cdd

97. Cytidine kinase (GTP), EC 2.7.1.48, 2.7.1.213
   Cytidine + GTP -> CMP + GDP + H+  (cytosol)
   Genes: udk

98. 5'-nucleotidase (CMP), EC 3.1.3.5, 3.1.3.91
   CMP + H2O -> Cytidine + Phosphate  (periplasm)
   Genes: ushA

99. 5'-nucleotidase (dTMP), EC 3.1.3.35, 3.1.3.89, 3.1.3.5
   DTMP + H2O -> Phosphate + Thymidine  (periplasm)
   Genes: ushA

100. 5'-nucleotidase (dAMP), EC 3.1.3.5, 3.1.3.89
   DAMP + H2O -> Deoxyadenosine + Phosphate  (periplasm)
   Genes: ushA

101. 5'-nucleotidase (AMP), EC 3.1.3.5
   AMP + H2O -> Adenosine + Phosphate  (cytosol)
   Genes: surE

102. Adenosine deaminase, EC 3.5.4.4
   Adenosine + H2O + H+ -> Inosine + Ammonium  (cytosol)
   Genes: add

103. Adenosine kinase, EC 2.7.1.74, 2.7.1.20
   Adenosine + ATP -> ADP + AMP + H+  (cytosol)
   Genes: adk

104. 5'-nucleotidase (AMP), EC 3.1.3.5
   AMP + H2O -> Adenosine + Phosphate  (periplasm)
   Genes: ushA

105. 5'-nucleotidase (dGMP), EC 3.1.3.5, 3.1.3.89
   DGMP + H2O -> Deoxyguanosine + Phosphate  (periplasm)
   Genes: ushA

106. 5'-nucleotidase (GMP), EC 3.1.3.5
   GMP + H2O -> Guanosine + Phosphate  (periplasm)
   Genes: ushA

107. Nucleoside-triphosphatase (GTP), EC 3.6.1.5, 3.6.5.5, 3.6.1.15, 3.6.5.3, 3.6.5.1, 3.6.5.2, 3.6.5.6, 3.6.5.4
   GTP + H2O -> GDP + H+ + Phosphate  (cytosol)
   Genes: yjeQ

108. Nucleoside-triphosphatase (GTP) (periplasm), EC 3.6.1.5, 3.6.5.5, 3.6.1.15, 3.6.5.3, 3.6.5.1, 3.6.5.2, 3.6.5.6, 3.6.5.4
   GTP + H2O -> GDP + H+ + Phosphate  (periplasm)
   Genes: appA

109. Nucleoside triphosphate pyrophosphorylase (gtp), EC 3.6.1.8, 3.6.1.-, 3.6.1.9
   GTP + H2O -> GMP + H+ + Diphosphate  (cytosol)
   Genes: mutT or mazG

110. Nucleoside triphosphate pyrophosphorylase (atp), EC 3.6.1.8, 3.6.1.9
   ATP + H2O -> AMP + H+ + Diphosphate  (cytosol)
   Genes: mazG

111. Ribonucleoside-diphosphate reductase (GDP) (glutaredoxin)
   GDP + Glutaredoxin (reduced) -> DGDP + Glutaredoxin (oxidized) + H2O  (cytosol)
   Genes: (grxA and (nrdE and nrdF)) or (grxC and (nrdE and nrdF)) or (grxB and (nrdE and nrdF)) or (ydhD and (nrdE and nrdF))

112. Deoxyguanylate kinase (dGMP:ATP), EC 2.7.4.13, 2.7.4.12, 2.7.4.8
   ATP + DGMP <-> ADP + DGDP  (cytosol)
   Genes: gmk

113. Nucleoside-diphosphate kinase (ATP:dGDP), EC 2.7.4.6
   ATP + DGDP <-> ADP + DGTP  (cytosol)
   Genes: adk or ndk

114. Nucleoside triphosphate pyrophosphorylase (dgtp), EC 3.6.1.-, 3.6.1.19, 3.6.1.9
   DGTP + H2O -> DGMP + H+ + Diphosphate  (cytosol)
   Genes: mutT or mazG

115. 5'-nucleotidase (dGMP), EC 3.1.3.5, 3.1.3.89
   DGMP + H2O -> Deoxyguanosine + Phosphate  (cytosol)
   Genes: SDY_2487 or surE

116. Ribonucleoside-diphosphate reductase (ADP), EC 1.17.4.1
   ADP + Reduced thioredoxin -> DADP + H2O + Oxidized thioredoxin  (cytosol)
   Genes: ((nrdA and nrdB) and trxC) or ((nrdA and nrdB) and trxA)

117. Deoxyadenylate kinase, EC 2.7.4.11, 2.7.4.13, 2.7.4.3
   ATP + DAMP <-> ADP + DADP  (cytosol)
   Genes: adk

118. Nucleoside-diphosphate kinase (ATP:dADP), EC 2.7.4.6
   ATP + DADP <-> ADP + DATP  (cytosol)
   Genes: adk or ndk

119. DATP amine hydrolysis (spontaneous)
   DATP + H2O + H+ -> DITP(4-) + Ammonium  (cytosol)
   Genes: none (spontaneous)

120. Nucleoside-triphosphatase (dITP)
   DITP(4-) + H2O -> DIDP; 2'-deoxyinosine-5'-diphosphate(3-) + H+ + Phosphate  (cytosol)
   Genes: yjjX

121. Nucleoside triphosphate pyrophosphorylase (ditp), EC 3.6.1.66, 3.6.1.-
   DITP(4-) + H2O -> DIMP C10H12N4O7P + H+ + Diphosphate  (cytosol)
   Genes: yggV

122. 5'-nucleotidase (dIMP)
   DIMP C10H12N4O7P + H2O -> Deoxyinosine + Phosphate  (cytosol)
   Genes: SDY_2487 or surE

123. Nucleoside triphosphate pyrophosphorylase (datp), EC 3.6.1.19, 3.6.1.9
   DATP + H2O -> DAMP + H+ + Diphosphate  (cytosol)
   Genes: mazG or ntpA

124. 5'-nucleotidase (dAMP), EC 3.1.3.5, 3.1.3.89
   DAMP + H2O -> Deoxyadenosine + Phosphate  (cytosol)
   Genes: SDY_2487 or surE

125. Deoxyadenosine deaminase, EC 3.5.4.4
   Deoxyadenosine + H2O + H+ -> Deoxyinosine + Ammonium  (cytosol)
   Genes: add

126. Ribonucleoside-diphosphate reductase (ADP) (glutaredoxin)
   ADP + Glutaredoxin (reduced) -> DADP + Glutaredoxin (oxidized) + H2O  (cytosol)
   Genes: (grxB and (nrdE and nrdF)) or (grxC and (nrdE and nrdF)) or (ydhD and (nrdE and nrdF)) or (grxA and (nrdE and nrdF))

127. Ribonucleoside-diphosphate reductase (GDP), EC 1.17.4.1
   GDP + Reduced thioredoxin -> DGDP + H2O + Oxidized thioredoxin  (cytosol)
   Genes: ((nrdA and nrdB) and trxA) or ((nrdA and nrdB) and trxC)

128. Ribonucleoside-diphosphate reductase (UDP), EC 1.17.4.1
   Reduced thioredoxin + UDP -> DUDP + H2O + Oxidized thioredoxin  (cytosol)
   Genes: ((nrdA and nrdB) and trxA) or ((nrdA and nrdB) and trxC)

129. Ribonucleoside-diphosphate reductase (UDP) (glutaredoxin)
   Glutaredoxin (reduced) + UDP -> DUDP + Glutaredoxin (oxidized) + H2O  (cytosol)
   Genes: (grxA and (nrdE and nrdF)) or (grxB and (nrdE and nrdF)) or (grxC and (nrdE and nrdF)) or (ydhD and (nrdE and nrdF))

130. Ribonucleoside-triphosphate reductase (ATP) (flavodoxin)
   ATP + 2 Flavodoxin reduced + 2 H+ -> DATP + 2 Flavodoxin semi oxidized + H2O  (cytosol)
   Genes: (fldA and fpr and nrdD and nrdG) or (fldB and fpr and nrdD and nrdG) or (fldA and nrdD) or (fldB and nrdD)

131. Ribonucleoside-triphosphate reductase (GTP) (flavodoxin)
   2 Flavodoxin reduced + GTP + 2 H+ -> DGTP + 2 Flavodoxin semi oxidized + H2O  (cytosol)
   Genes: (fldA and fpr and nrdD and nrdG) or (fldB and fpr and nrdD and nrdG) or (fldA and nrdD) or (fldB and nrdD)